signal peptidase I (EC 3.4.21.89): catalytic mechanism

Escherichia coli type I signal peptidase is a membrane-bound serine endopeptidase that cleaves the amino-terminal signal sequence from secretory proteins and some membrane proteins. Evolutionarily the enzyme belongs to the protease clan SF and the protease family S26.
Reference protein: Signal peptidase I, lepB (P00803) of Escherichia coli (strain K12)
Reaction: water (CHEBI:15377) + dipeptide zwitterion (CHEBI:90799) => L-alpha-amino acid zwitterion (CHEBI:59869) + L-alpha-amino acid zwitterion (CHEBI:59869)

Catalytic residues:
- Ser279 (Ser278 in PDB 1t7d chain B, CATH 2.10.109.10): electrostatic stabiliser
- Ser89 (Ser88 in PDB 1t7d chain B, CATH 2.10.109.10): electrostatic stabiliser
- Ser91 (Ser90 in PDB 1t7d chain B, CATH 2.10.109.10), main-N: electrostatic stabiliser
- Ser91 (Ser90 in PDB 1t7d chain B, CATH 2.10.109.10): nucleofuge, nucleophile, proton acceptor, proton donor
- Lys146 (Lys145 in PDB 1t7d chain B, CATH 2.10.109.10): proton acceptor, proton donor

Mechanism proposal 1 (rating 3 of 3): Signal peptidase uses a Ser-Lys dyad to catalyse attack on the si-face of the peptide bond. Ser 91 acts as a nucleophile to attack the carbonyl group while Lys 146 deprotonates the attacking Ser 91. The resulting tetrahedral intermediate is stabilised by an oxyanion hole consisting of the backbone NH of Ser 91 and the side chain hydroxyl of Ser 89. Collapse of the tetrahedral intermediate with protonation of the departing amine by Lys 146 generates an acyl-enzyme intermediate; this is then hydrolysed by a water molecule that is deprotonated by Lys 146. Lys 146 is located in a hydrophobic environment in the protein; this reduces its pKa and so allows it to carry out its role as an acid/base.
Step 1. Lys 146 deprotonates Ser 91 which activates it to nucleophilically attack the carbon of the carbonyl to form the oxyanion intermediate.
Step 2. Lys 146 protonates the amine of the peptide bond which results in the collapse of the tetrahedral intermediate and the cleavage of the peptide bond.
Step 3. Lys 146 abstracts a proton from a water which activates it to attack the carbon of the ester bond in a nucleophilic addition once again producing the oxyanion intermediate.
Step 4. The tetrahedral intermediate collapse again resulting in the release of Ser91 which then accepts a proton from Lys 146 returning the active site to its native state.
Chemical components: bimolecular nucleophilic addition, overall product formed, native state of enzyme regenerated, proton transfer, unimolecular elimination by the conjugate base, intermediate collapse, overall reactant used, intermediate formation, rate-determining step
References: Crystal structure of a bacterial signal peptidase in complex with a beta-lactam inhibitor. (PMID:9823901); Identification of potential active-site residues in the Escherichia coli leader peptidase. (PMID:1618816); Mutational Evidence of Transition State Stabilization by Serine 88 inEscherichia coliType I Signal Peptidase†,‡ (PMID:10852727); Crystallographic and Biophysical Analysis of a Bacterial Signal Peptidase in Complex with a Lipopeptide-based Inhibitor (PMID:15136583); Structure and mechanism of Escherichia coli type I signal peptidase. (PMID:24333859)
